# beta-Lactam
KEGG compound C01866

[Properties]
- Sequence: 0 Aad  1 Cys  2 Val
- Type: NRP
- Organism: Kallichroma tethys
- Gene: 0-2 pcbAB [UP:Q9C1G0]

[Reactions]
- beta-Lactam + H2O <=> Substituted beta-amino acid (R03743, EC 3.5.2.6)

[Comment]
- Generic compound in reaction hierarchy

[Cross-references]
- PubChem: 4980
- ChEBI: 35627
